Curated chemical-gene interactions, Comparative Toxicogenomics Database
Organism: Homo sapiens

Interactions in context:
- UGT2B15 protein results in increased abundance of the compound (PMID 7835232)

Compound: estriol glucuronide (MeSH C032095)
